Class: enzyme

Members:
CYP4A11: CYP4A11 (cytochrome P450 family 4 subfamily A member 11)
CYP4A22: CYP4A22 (cytochrome P450 family 4 subfamily A member 22)
CYP4B1: CYP4B1 (cytochrome P450 family 4 subfamily B member 1)
CYP4F2: CYP4F2 (cytochrome P450 family 4 subfamily F member 2)
CYP4F3: CYP4F3 (cytochrome P450 family 4 subfamily F member 3)
CYP4F8: CYP4F8 (cytochrome P450 family 4 subfamily F member 8)
CYP4F11: CYP4F11 (cytochrome P450 family 4 subfamily F member 11)
CYP4F12: CYP4F12 (cytochrome P450 family 4 subfamily F member 12)
CYP4F22: CYP4F22 (cytochrome P450 family 4 subfamily F member 22)
CYP4V2: CYP4V2 (cytochrome P450 family 4 subfamily V member 2)
CYP4X1: CYP4X1 (cytochrome P450 family 4 subfamily X member 1)
CYP4Z1: CYP4Z1 (cytochrome P450 family 4 subfamily Z member 1)

Target family: CYP4 family